L-isoleucine biosynthesis in Thermotoga sp. (strain RQ2)

Class: Amino-acid biosynthesis

Sub-pathway: L-isoleucine from 2-oxobutanoate
Step 2 of 4: Ketol-acid reductoisomerase (NADP(+)), gene ilvC (TRQ2_0387), UniProt B1L8U5, EC 1.1.1.86
  (2R)-2,3-dihydroxy-3-methylbutanoate + NADP(+) = (2S)-2-acetolactate + NADPH + H(+) [RHEA:22068]
  (2R,3R)-2,3-dihydroxy-3-methylpentanoate + NADP(+) = (S)-2-ethyl-2-hydroxy-3-oxobutanoate + NADPH + H(+) [RHEA:13493]
  Cofactors: Mg(2+)
  Evidence for the pathway: by sequence model
Step 3 of 4: Dihydroxy-acid dehydratase, gene ilvD (TRQ2_0386), UniProt B1L8U4, EC 4.2.1.9
  (2R)-2,3-dihydroxy-3-methylbutanoate => 3-methyl-2-oxobutanoate + H2O [RHEA:24809]
  (2R,3R)-2,3-dihydroxy-3-methylpentanoate => (S)-3-methyl-2-oxopentanoate + H2O [RHEA:27694]
  Cofactors: [2Fe-2S] cluster, Mg(2+)
  Evidence for the pathway: by sequence model
